Organism: Homo sapiens

Steps:

Reaction 1: STAT3 activation
Equation: STAT3 + ATP -> ADP + p-S727-STAT3
Compartment: cytosol
Catalysed by: Activated TrkA receptor complex [plasma membrane], transmembrane receptor protein serine/threonine kinase activity (active unit: p-5Y-NTRK1) (EC 2.7.11.30)
Activation of TRKA by NGF triggers STAT3 phosphorylation at Ser-727, and enhances the DNA binding and transcriptional activities of STAT3. Ser-727 phosphorylation of STAT3 begins within 5 min, and the levels of Ser(P) STAT3 remain elevated up to 30 min of NGF stimulation. Ser(P) STAT3 was localized to the cytoplasm, nuclei, and growth cones of neurites. Although the mechanisms by which STAT3 is activated by neurotrophins remaines unknown, phosphorylation of STAT3 at serine 727 might function as a convergent point for several signaling pathways triggered by Trk activation. Inhibition of STAT3 expression was found to attenuate NGF-induced transcription of immediate early genes, to suppress NGF-induced cyclin D1 expression, and to decrease BDNF-promoted neurite outgrowth in hippocampal neurons. The IL-37b:IL18R1:SIGIRR complex can facilitate the activation phosphorylation of STAT3 (Nold-Petry C A et al., 2015).
Where:
  p-S727-STAT3: with O-phospho-L-serine at 727
  Activated TrkA receptor complex = complex of 2 p-5Y-NTRK1, beta-NGF homodimer
  p-5Y-NTRK1: with O4'-phospho-L-tyrosine at 496, O4'-phospho-L-tyrosine at 676, O4'-phospho-L-tyrosine at 680, O4'-phospho-L-tyrosine at 681, O4'-phospho-L-tyrosine at 791
  beta-NGF homodimer = complex of 2 NGF
PMID: 25729923
Follows, from another pathway: TrkA receptor autophosphorylates

Genes (3): NGF, NTRK1, STAT3

Name of the pathway: Signalling to STAT3
Reactome R-HSA-198745

Parent pathway: Signaling by NTRK1 (TRKA)

Neurotrophin-induced increase in Signal transducer and activator of transcription 3 (STAT3; acute-phase response factor) activation appears to underly several downstream functions of neurotrophin signalling, such as transcription of immediate early genes, proliferation arrest, and neurite outgrowth.